The Porin-Cytochrome c (Cyc2) Family (TC 5.B.9)

Transporter Classification Database family. Class 5: Transmembrane Electron Carriers; subclass 5.B: Transmembrane 1-electron transfer carriers.

Bacteria transport electrons across the cell envelope to external electron donors/acceptors. In Gram-negative bacteria, electron transfer across the outer membrane involves the use of an outer membrane β-barrel/cytochrome. These can be in the form of a porin-cytochrome protein, such as Cyc2 of the acidophilic bacterium, Acidithiobacillus ferrooxidans (White et al. 2016). CycC has 570 aas, an N-terminal α-TMS (leader sequence), and 18 predicted transmembrane β-strands.

The iron respiratory chain of Acidithiobacillus ferrooxidans involves various metalloenzymes. Castelle et al. 2008 demonstrated that the oxygen reduction pathway from ferrous iron (the downhill pathway) is organized as a supercomplex constituted of proteins located in the outer and inner membranes as well as in the periplasm. The outer membrane-bound cytochrome c, Cyc2, was purified and proved to be responsible for iron oxidation; its redox potential was the highest measured to date for a cytochrome c. The organization of metalloproteins inside the supramolecular structure was specified by protein-protein interactions. The isolated complex spanning the two membranes had iron oxidase as well as oxygen reductase activities, indicating functional electron transfer between the first iron electron acceptor, Cyc2, and the Cu(A) center of cytochrome c oxidase aa3. O2 reduction from ferrous iron is coupled to the energy-consuming reduction of NAD+(P) from ferrous iron (uphill pathway) required for CO2 fixation and other anabolic processes. Besides the proteins involved in O2 reduction, there were additional proteins in the supercomplex involved in the uphill pathway (bc complex and cytochrome Cyc(42)), suggesting a possible physical link between these two pathways (Castelle et al. 2008; Liu et al. 2013; Kucera et al. 2016).

The generalized reaction catalyzed by Cyc2 is:

electron from Fe2+ (out) → Fe3+ (out) + electron (in a periplasmic protein)